Polyphosphates
Mus musculus, Comparative Toxicogenomics Database, MeSH D011122

Polyphosphates results in increased expression of protein:
- Gpt (PMID 27481191)

Interactions in context:
- F12 gene mutant form results in decreased susceptibility to Polyphosphates (PMID 25339356)
- Diketopiperazines inhibits the reaction [Polyphosphates results in increased expression of GPT protein] (PMID 27481191)

Effects on cell and tissue processes:
- dabrafenib inhibits the reaction [Polyphosphates results in increased leukocyte migration involved in inflammatory response], in Peritoneal Cavity (PMID 27458080)
- Polyphosphates results in increased leukocyte migration involved in inflammatory response, in Peritoneal Cavity (PMID 27458080)
- Diketopiperazines inhibits the reaction [Polyphosphates affects regulation of membrane permeability], in Blood Vessels (PMID 27481191)
- dabrafenib inhibits the reaction [Polyphosphates affects regulation of vascular permeability], in Blood Vessels (PMID 27458080)
- Polyphosphates affects regulation of vascular permeability, in Blood Vessels (PMID 27458080)
